Cysteine and methionine metabolism in Thermotoga sp. RQ7
Subsystem of Gautam2020-Metabolic network of Thermotoga sp. Strain RQ7 (BioModels BIOMD0000001092), a genome-scale metabolic model of Thermotoga sp. RQ7. It holds 18 reactions and 14 genes.
The model assigns no subsystems; reactions are grouped by the KEGG pathway of their KEGG reaction, so a group may be only a fragment of its pathway.

1. Aspartate kinase (ASPK), EC 2.7.2.4
   L-Aspartate + ATP ⇌ 4-Phospho-L-aspartate + ADP  (cytosol)
   Genes: TRQ7_RS05410

2. Aspartate-semialdehyde dehydrogenase (ASAD), EC 1.2.1.11
   L-Aspartate 4-semialdehyde + NADP + Phosphate ⇌ 4-Phospho-L-aspartate + H + NADPH  (cytosol)
   Genes: TRQ7_RS06195

3. Homoserine dehydrogenase (NADPH) (HSDy), EC 1.1.1.3
   L-Homoserine + NADP ⇌ L-Aspartate 4-semialdehyde + H + NADPH  (cytosol)
   Genes: TRQ7_RS02040

4. Serine O-acetyltransferase (SERAT), EC 2.3.1.30
   Acetyl_CoA + L-Serine ⇌ O-Acetyl-L-serine + CoA  (cytosol)
   Genes: TRQ7_RS01330

5. Cysteine synthase (CYSS), EC 2.5.1.47, 2.5.1.65
   O-Acetyl-L-serine + Hydrogen sulfide → Acetate + L-Cysteine + H  (cytosol)
   Genes: TRQ7_RS01335 or TRQ7_RS00225

6. Metb1 (rev) (METB1), EC 2.5.1.48
   L-Cysteine + O-Acetyl-L-homoserine ⇌ Acetate + L-Cystathionine + H  (cytosol)
   Genes: TRQ7_RS07870

7. Cystathionine b-lyase (CYSTL), EC 4.4.1.8
   L-Cystathionine + H2O → L-Homocysteine + Ammonium + Pyruvate  (cytosol)

8. Methionine synthase (METS), EC 2.1.1.13
   5-Methyltetrahydrofolate + L-Homocysteine → H + L-Methionine + 5,6,7,8-Tetrahydrofolate  (cytosol)
   Genes: TRQ7_RS03495 or TRQ7_RS03490 or TRQ7_RS07805

9. Methionine adenosyltransferase (METAT), EC 2.5.1.6
   ATP + H2O + L-Methionine → S-Adenosyl-L-methionine + Phosphate + Diphosphate  (cytosol)
   Genes: TRQ7_RS04995

10. Adenosylmethionine decarboxylase (ADMDC), EC 4.1.1.50
   S-Adenosyl-L-methionine + H → S-Adenosylmethioninamine + CO2  (cytosol)
   Genes: TRQ7_RS01425

11. Spermidine synthase (SPMS), EC 2.5.1.16
   S-Adenosylmethioninamine + Putrescine → 5-Methylthioadenosine + H + Spermidine  (cytosol)
   Genes: TRQ7_RS01430

12. Spermine synthase (SPRMS), EC 2.5.1.22, 2.5.1.16
   S-Adenosylmethioninamine + Spermidine → 5-Methylthioadenosine + H + Spermine  (cytosol)

13. O-succinylhomoserine lyase (H2S) (SHSL2r), EC 2.5.1.48, 2.5.1.-
   Hydrogen sulfide + O-Succinyl-L-homoserine ⇌ H + L-Homocysteine + Succinate  (cytosol)
   Genes: TRQ7_RS07870

14. O succinylhomoserine lyase elimination reversible (SHSL4r), EC 4.2.99.9, 2.5.1.48
   H2O + O-Succinyl-L-homoserine ⇌ 2-Oxobutanoate + H + Ammonium + Succinate  (cytosol)
   Genes: TRQ7_RS07870

15. O-succinylhomoserine lyase (L-cysteine) (SHSL1), EC 2.5.1.48
   L-Cysteine + O-Succinyl-L-homoserine → L-Cystathionine + H + Succinate  (cytosol)
   Genes: TRQ7_RS07870 or TRQ7_RS00225

16. Homoserine O trans acetylase (HSERTA), EC 2.3.1.31
   Acetyl_CoA + L-Homoserine ⇌ CoA + O-Acetyl-L-homoserine  (cytosol)
   Genes: TRQ7_RS00230

17. O acetylhomoserine thiol lyase (AHSERL2), EC 2.5.1.49
   Hydrogen sulfide + O-Acetyl-L-homoserine → Acetate + L-Homocysteine + H  (cytosol)
   Genes: TRQ7_RS00225

18. S-adenosylhomocysteine nucleosidase (AHCYSNS), EC 3.2.2.9
   S-Adenosyl-L-homocysteine + H2O → Adenine + S-Ribosyl-L-homocysteine  (cytosol)